C3a-C4a:*-O4a:N3a-N1a; N3a-N1a:*-*:C3a-C4a
KEGG reaction class RC03108 (atom-type changes at the reaction centre, the different atoms and the matched atoms)

Substrate-product pairs
* Formamide / Hydrogen cyanide

Reactions
* Formamide <=> Hydrogen cyanide + H2O (R01408)

Pathways
* Cyanoamino acid metabolism (rn00460)
* Metabolic pathways (rn01100)

Orthologs
* cyanide hydratase [EC:4.2.1.66] (K10675)
